Mathematical model of the mechanism and kinetics of blood coagulation factor XII.
Publication: Kinetics and mechanisms of surface-dependent coagulation factor XII activation. | Terentyeva VA, Sveshnikova AN, Panteleev MA | Journal of theoretical biology , 10/ 2015 , Volume 382 , pages: 235-243 , PubMed ID: 26187095 | Faculty of Physics, M.V. Lomonosov Moscow State University, Moscow, Russia; Federal Research and Clinical Center of Pediatric Hematology, Oncology and Immunology, Moscow, Russia. | Surface-induced activation of factor XII is critical part of the intrinsic pathway of blood coagulation. The mechanism of this process remains unclear: in particular, it is not known whether the initial amounts of factor XIIa, an active form of factor XII, are produced purely by factor XII contacting a surface or if traces of factor XIIa pre-exist. Furthermore, it is not known whether factor XII first has to bind to a surface before it can interact with the surface-bound factor XIIa in a two-dimensional process to become activated ("bound-substrate model") or if surface-bound factor XIIa activates a fluid-delivered form of factor XII ("free-substrate model"). To investigate these possibilities, we used mathematical modeling to implement various hypotheses. Time courses of factor XII production were generated under different initial conditions and matched with experimental data. We established that only the "bound-substrate model" fits with the majority of experimental data, whereas the "free-substrate model" does not. We also addressed the question of spontaneous activation and found that measurable differences between the models with and without spontaneous activation appear only under limiting conditions (deficit or excess of surface). As there are insufficient data regarding the system's behavior upon such variations of surface concentration in the literature, we designed new experiments to answer this question.

Format: SBML (L2V4)

Annotations: isDescribedBy (1 statement); PubMed 26187095; isPartOf (1 statement); Gene Ontology blood coagulation

This describes Terentyeva2015 - Mechanisms of XII activation (BioModels MODEL1808160001).